Transport systems of one family in the Transporter Classification Database (Auxiliary transport proteins).

Enzyme I of the PTS Bacteria Enzyme I of E. coli
  Protein: ptsI (P08839) - Phosphoenolpyruvate-protein phosphotransferase - Escherichia coli (strain K12) - Cytoplasm
  Structures: 1EZA, 1EZB, 1EZC, 1EZD, 1ZYM, 2EZA, 2EZB, 2EZC, 2HWG, 3EZA, 3EZB, 3EZE, 2KX9, 2L5H, 2MP0, 2XDF, 2N5T, 6V9K, 6VU0
  PMIDs: 2457575, 2960675, 9205837, 9278503, 16738553, 2411636, 3290198, 9298646, 7876255, 8805571, 9054557, 9541412, 10048929, 17053069

Enzyme I of the PTS (Araki et al., 2011)
  Example: Enzyme I of Rhodococcus jostii (Q0S1M9) [Bacteria]
  Protein: Q0S1M9 - Phosphoenolpyruvate--protein phosphotransferase - Rhodococcus sp. (strain RHA1)
  PMIDs: 17030794

Phosphoenolpyruvate: protein phosphotransferase, PTS Enzyme I (based on homology)
  Example: Enzyme I of Haloterrigena turkmenica (D2RXA5) [Archaea]
  Protein: D2RXA5 - Phosphoenolpyruvate-protein phosphotransferase - Haloterrigena turkmenica (strain ATCC 51198 / DSM 5511 / NCIMB 13204 / VKM B-1734)
  PMIDs: 21304683

Enzyme I, PtsI (functions with 4.A.2.1.15; Pickl et al., 2012)
  Example: Enzyme I of Haloferax volcanii (D4GYE2) [Archaea]
  Protein: ptsI (D4GYE2) - Phosphoenolpyruvate-protein phosphotransferase - Haloferax volcanii (strain ATCC 29605 / DSM 3757 / JCM 8879 / NBRC 14742 / NCIMB 2012 / VKM B-1768 / DS2) (Halobacterium volcanii)
  PMIDs: 20333302

Enzyme I of 591 aas. Enzyme I transfers the phosphoryl group from phosphoenolpyruvate (PEP) to the phosphoryl carrier protein (HPr). This protein is encoded in the same operon with an HPr (TC# 8.A.8.1.5) and the IIC and IID genes of a mannose-type PTS system (TC# 4.A.6.1.20).
  Example: Enzyme I of Caldithrix abyssi
  Protein: H1XXY9 - Phosphoenolpyruvate-protein phosphotransferase - Caldithrix abyssi DSM 13497 - 1 TMS - Cytoplasm

Enzyme I of an archaeal mannose (Man)-type PTS; 566 aas.
  Example: Enzyme I of Thermofilum pendens
  Protein: A1RZ61 - Phosphoenolpyruvate-protein phosphotransferase - Thermofilum pendens (strain Hrk 5)

Together, these records describe The Phosphotransferase System Enzyme I (EI) Family (TC 8.A.7).